Jasmonic-Acids (cpd27318) in ModelSEED biochemistry

formula C12H17O3, charge -1, mass 210.0; SMILES CC/C=C\CC1C(=O)CCC1CC(=O)[O-]; InChIKey ZNJFBWYDHIGLCU-ARJAWSKDSA-M

Synonyms: a JA; a jasmonate; a jasmonic acid; jasmonate anion; {3-oxo-2-[(2Z)-pent-2-en-1-yl]cyclopentyl}acetate

MetaCyc Jasmonic-Acids; ChEBI 136184

Formed in:
- H2O + Methyl-Jasmonates <=> H+ + Methanol + Jasmonic-Acids (rxn21107, EC 3.1.1.1)
- H2O + Jasmonoyl-Amino-Acid-Conjugates <=> Jasmonic-Acids + L-Amino-Acids (rxn44748)
- H2O + Jasmonoyl-Amino-Acid-Conjugates <=> L-Amino acid + Jasmonic-Acids (rxn53242)
Consumed in:
- ATP + 1-Aminocyclopropane-1-carboxylate + Jasmonic-Acids <=> PPi + AMP + H+ + Jasmonoyl-ACCs (rxn20914, EC 6.3.-.-, 6.3.2.M5)
- ATP + L-Glutamine + Jasmonic-Acids <=> PPi + AMP + H+ + Jasmonoyl-Glutamines (rxn20922, EC 6.3.-.-)
- H2O + Jasmonic-Acids <=> 2 H+ + 12-Hydroxyjasmonates (rxn20923)
- ATP + L-Isoleucine + Jasmonic-Acids <=> PPi + AMP + H+ + Jasmonoyl-Isoleucines (rxn20928, EC 6.3.-.-)
- ATP + L-Phenylalanine + Jasmonic-Acids <=> PPi + AMP + H+ + Jasmonoyl-Phenylalanines (rxn20930, EC 6.3.-.-)
- ATP + L-Valine + Jasmonic-Acids <=> PPi + AMP + H+ + Jasmonoyl-Valines (rxn20931, EC 6.3.-.-)
- ATP + L-Leucine + Jasmonic-Acids <=> PPi + AMP + H+ + Jasmonoyl-Leucines (rxn20932, EC 6.3.-.-)
- S-Adenosyl-L-methionine + Jasmonic-Acids <=> S-Adenosyl-homocysteine + Methyl-Jasmonates (rxn21108, EC 2.1.1.141)
- ATP + Jasmonic-Acids + L-Amino-Acids <=> PPi + AMP + H+ + Jasmonoyl-Amino-Acid-Conjugates (rxn48210)
- ATP + L-Amino acid + Jasmonic-Acids <=> PPi + AMP + H+ + Jasmonoyl-Amino-Acid-Conjugates (rxn53964)
- NADP + Jasmonic-Acids => NADPH + H+ + a 4,5-didehydrojasmonate (rxn54401)
- ATP + L-Alanine + Jasmonic-Acids <=> PPi + AMP + H+ + a jasmonoyl-L-alanine (rxn57200)